Olfr1176 (MGI:MGI:3031010)
GO-CAM causal activity model. Organism: Mus musculus.

Annotated activities:
- Or5d46 acts causally upstream of or within sensory perception of smell [PMID 14611657]
- Or5d46 acts causally upstream of or within G protein-coupled receptor signaling pathway [PMID 14611657]
- Or5d46 has olfactory receptor activity [PMID 14611657]
Other statements:
- Or5d46 (located in membrane) [PMID 14611657]